PDE10A
Type: protein
Organism: Homo sapiens
Identifier: Q9Y233
Protein name: cAMP and cAMP-inhibited cGMP 3',5'-cyclic phosphodiesterase 10A

Curated causal relations that act on it:
1. PF-2545920 (chemical) down-regulates PDE10A by chemical inhibition.
  Evidence (Other; Homo sapiens; Selleck)
2. PRKACA (cAMP-dependent protein kinase catalytic subunit alpha) acts, with unknown effect, on PDE10A by phosphorylation at Thr15 (SQHLTGLtDEKVKAY).
  Evidence (PMID 20610737; Homo sapiens, HEK-293 cell): When coexpressed with the catalytic subunit of pka in transfected hek293 cells, wild-type (wt) pde10a2 (pde10a2wt) was phosphorylated at thr-16 these data confirm the previously reported findings that pka phosphorylation of pde10a2 on thr-16 results in a cytosolic localization